Organism: Rattus norvegicus
Source: PhosphoSitePlus regulatory sites

Modified sites with a known effect (5):
- K231 acetylation: RSNPPSRkGSGFGHR | function: protein stabilization; ubiquitination | process: cell growth, induced | note: inhibits ubiquitination | PMID 30268116
- K244 acetylation: HRLSPEYkQNEINKL | function: protein stabilization; ubiquitination | process: cell growth, induced | note: inhibits ubiquitination | PMID 30268116
- K250 acetylation: YKQNEINkLLSEQDG | function: protein stabilization; ubiquitination | process: cell growth, induced | note: inhibits ubiquitination | PMID 30268116
- K260 acetylation: SEQDGSLkDILRRSP | function: protein stabilization; ubiquitination | process: cell growth, induced | note: inhibits ubiquitination | PMID 30268116
- K276 acetylation: TGAGLAEkSDRCSAC | function: protein stabilization; ubiquitination | process: cell growth, induced | note: inhibits ubiquitination | PMID 30268116

Protein: Gjb1 (gap junction protein, beta 1)
Protein type: Channel, misc.; Membrane protein, integral; Membrane protein, multi-pass; Motility/polarity/chemotaxis
UniProt: P08033
